Relations of Homo sapiens ELMO3 in Comparative Toxicogenomics Database, through Pathway Commons

ELMO3 is affected by N(alpha)-methyl-L-tryptophan [PMID 31054353]; aflatoxin B1 [PMID 27153756]; amiodarone [PMID 19774075]; aristolochic acid A [PMID 33212167]; benzo[a]pyrene [PMID 20106945, 22228805, 26238291, 27901495]; butan-1-ol [PMID 29432896]; cyclosporin A [PMID 25562108]; ethanol [PMID 29432896]; iron dichloride [PMID 35984750]; ozone [PMID 35430440]; paclitaxel [PMID 15907983]; sunitinib [PMID 31533062]; valproic acid [PMID 29154799].